Retinoic acid receptor agonism during neurodevelopment leading to impaired learning and memory
Adverse outcome pathway 520, AOP-Wiki. Short name: RAR agonism during neurodevelopment leading to impaired learning and memory

Events in order:
1. Molecular initiating event: Agonism, Retinoic acid receptor [molecular level]
2. Key event: Altered expression of cell cycle genes [molecular level]
3. Key event: Decreased proliferation of cortical neural progenitor cells [cellular level]
4. Key event: Altered brain morphology [organ level]
5. Adverse outcome: Impairment, Learning and memory [individual level]

Causal links:
- Agonism, Retinoic acid receptor leads to Altered expression of cell cycle genes (adjacent, evidence high)
- Altered expression of cell cycle genes leads to Decreased proliferation of cortical neural progenitor cells (adjacent, evidence high)
- Decreased proliferation of cortical neural progenitor cells leads to Altered brain morphology (adjacent, evidence high)
- Altered brain morphology leads to Impairment, Learning and memory (adjacent, evidence high)
- Agonism, Retinoic acid receptor leads to Decreased proliferation of cortical neural progenitor cells (non-adjacent, evidence moderate)
- Agonism, Retinoic acid receptor leads to Impairment, Learning and memory (non-adjacent, evidence high)

Taxa (evidence): human (moderate), mouse (high), rat (high)
Life stages: During brain development (high)

Regulatory relevance (Impairment, Learning and memory):
A prime example of impairments in learning and memory as the adverse outcome for regulatory action is developmental lead exposure and IQ function in children (Bellinger, 2012). Most methods are well established in the published literature and many have been engaged to evaluate the effects of developmental thyroid disruption. The US EPA and OECD Developmental Neurotoxicity (DNT) Guidelines (OCSPP 870.6300 or OECD TG 426) as well as OECD TG 443 (OECD, 2018) both require testing of learning and memory (USEPA, 1998; OECD, 2007) advising to use the following tests passive avoidance, delayed-matching-to-position for the adult rat and for the infant rat, olfactory conditioning, Morris water maze, Biel or Cincinnati maze, radial arm maze, T-maze, and acquisition and retention of schedule-controlled behavior. These DNT Guidelines have been deemed valid to identify developmental neurotoxicity and adverse neurodevelopmental outcomes (Makris et al., 2009).
Also, in the frame of the OECD GD 43 (2008) on reproductive toxicity, learning and memory testing may have potential to be applied in the context of developmental neurotoxicity studies. However, many of the learning and memory tasks used in guideline studies may not readily detect subtle impairments in cognitive function associated with modest degrees of developmental thyroid disruption (Gilbert et al., 2012).